Cytosine deaminase (codA, b0337, UniProt P25524); also called Cytosine aminohydrolase

Organism: Escherichia coli K-12 MG1655
EC: 3.5.4.1, 3.5.4.-
Location: Cytoplasmic
General function: Involved in hydrolase activity, acting on carbon-nitrogen (but not peptide) bonds
Specific function: Cytosine + H(2)O = uracil + NH(3)

Reactions
Cytosine + Water <=> Uracil + Ammonia (R00974; PMID 22102590)
Creatinine + Water <=> N-Methylhydantoin + Ammonia

Metabolites
5-Methylcytosine; Ammonia; Ammonium; Cytosine; Hydrogen ion; Thymine; Uracil; Water

Gene Ontology
Function: catalytic activity; hydrolase activity; hydrolase activity, acting on carbon-nitrogen (but not peptide) bonds

References
PMID 8450832, PMID 9278503, PMID 1640834, PMID 16738553, PMID 11812140